citronellal
Apis mellifera, Comparative Toxicogenomics Database, MeSH C108217

Citronellal results in increased activity of protein:
- HSTRPA (PMID 29445768)

Interactions in context:
- [citronellal results in increased activity of HSTRPA protein] which results in increased uptake of Calcium (PMID 29445768)
